Organism: Buchnera aphidicola subsp. Acyrthosiphon pisum (strain Tuc7)

Sub-pathway: biotin from 7,8-diaminononanoate
Step 2 of 2: Biotin synthase, gene bioB (BUAPTUC7_287), UniProt B8D7I5, EC 2.8.1.6
  (4R,5S)-dethiobiotin + (sulfur carrier)-SH + 2 reduced [2Fe-2S]-[ferredoxin] + 2 S-adenosyl-L-methionine = (sulfur carrier)-H + biotin + 2 5'-deoxyadenosine + 2 L-methionine + 2 oxidized [2Fe-2S]-[ferredoxin] [RHEA:22060]
  Cofactors: [4Fe-4S] cluster, [2Fe-2S] cluster
  Evidence for the pathway: by sequence model

Pathway: biotin biosynthesis (cofactor biosynthesis) in Buchnera aphidicola subsp. Acyrthosiphon pisum (strain Tuc7).
